The Photo-Regulated Ion Carrier (PRIC) Family (TC 2.B.142)
==========================================================

Transporter Classification Database family. Class 2: Electrochemical Potential-driven Transporters; subclass 2.B: Nonribosomally synthesized porters.

The Photo-Regulated Ion Carrier (PRIC) Family Stimuli-responsive transmembrane ion carriers allow for targeted and controllable transport activity, with potential applications as therapeutics for channelopathies and cancer, and in fundamental studies into ion transport phenomena. These applications require OFF-ON activation from a fully inactive state which does not exhibit background activity. Bickerton and Langton 2022 introduced a novel mechanism for photo-gating mobile ion carriers, which involves modulating the mobility of the carriers within the lipid bilayer membrane. By appending a membrane-targeting anchor to the carrier using a photo-cleavable linker, the carrier's ion transport activity is fully switched off by suppressing its ability to shuttle between the two aqueous-membrane interfaces of the bilayer. The system can be reactivated rapidly in situ within the membrane by photo-triggered cleavage of the anchor to release the mobile ion carrier. This approach does not involve direct functionalization of the ion binding site of the carrier, and so does not require the de novo design of novel ion binding motifs to implement the photo-caging of activity. This work demonstrates that controlling the mobility of artificial transport systems enables precise control over activity, opening up new avenues for spatio-temporally targeted ionophores (Bickerton and Langton 2022).